ZDB-PUB-170709-3 clocka in mesoderm development and primitive hematopoiesis
Organism: Danio rerio
Type: Gene Ontology causal activity model

Activities in causal order:
1. DNA-binding transcription factor activity, RNA polymerase II-specific, enabled by clocka [direct assay: PMID 28687631]
   input: unnamed entity [PMID 28687631]
   occurs in: chromatin [PMID 28687631]
   part of: positive regulation of transcription by RNA polymerase II [PMID 28687631]
   directly positively regulates (+) step 3 (smad3a activity) [mutant phenotype: PMID 28687631]
2. positive regulation of transcription by RNA polymerase II
   input: unnamed entity [PMID 28687631]
   is causally upstream of, positive effect (+) step 3 (smad3a activity) [mutant phenotype: PMID 28687631]
3. activity of smad3a [author statement supported by traceable reference: PMID 28687631]
   part of: nodal signaling pathway [PMID 28687631]
4. nodal signaling pathway
   is causally upstream of, positive effect (+) step 5 (mesoderm development) [author statement supported by traceable reference, genetic interaction, mutant phenotype: PMID 28687631]
5. mesoderm development
   is causally upstream of, positive effect (+) primitive hemopoiesis [author statement supported by traceable reference, genetic interaction, mutant phenotype: PMID 28687631]

Gene products: clocka, smad3a